A biochemical reaction

## Equation
Polyphosphate + alpha-D-Glucose <=> Polyphosphate + alpha-D-Glucose 6-phosphate

## Compounds
* alpha-D-Glucose (C00267, C6H12O6)
* Polyphosphate (C00404, H4P2O7(HPO3)n)
* alpha-D-Glucose 6-phosphate (C00668, C6H13O9P)

## Substrate-product pairs
* alpha-D-Glucose / alpha-D-Glucose 6-phosphate (RC00017)

## Pathways
* Glycolysis / Gluconeogenesis (map00010)
* Amino sugar and nucleotide sugar metabolism (map00520)
* Metabolic pathways (map01100)
* Biosynthesis of secondary metabolites (map01110)
* Microbial metabolism in diverse environments (map01120)
* Carbon metabolism (map01200)
* Biosynthesis of nucleotide sugars (map01250)

## Modules
* Glycolysis (Embden-Meyerhof pathway), glucose => pyruvate (M00001)
* UDP-Glc biosynthesis, Glc => UDP-Glc (M00549)

This reaction is polyphosphate:D-glucose 6-phosphotransferase.
KEGG reaction R02189

## Enzymes
* polyphosphate---glucose phosphotransferase (EC 2.7.1.63)

## Orthologs
* polyphosphate glucokinase (ppgK, K00886)
